Organism: Serratia proteamaculans (strain 568)

Member: Elongation factor P, gene efp (Spro_0412), UniProt A8G8T0
  Location: Cytoplasm
  Function: Involved in peptide bond synthesis. Alleviates ribosome stalling that occurs when 3 or more consecutive Pro residues or the sequence PPG is present in a protein, possibly by augmenting the peptidyl transferase activity of the ribosome. Modification of Lys-34 is required for alleviation.
  Evidence for the pathway: by sequence model
Member: Elongation factor protein EfpL, gene efpL (Spro_3237), UniProt A8GGU5
  Location: Cytoplasm
  Function: Involved in peptide bond synthesis. Alleviates ribosome stalling at di-proline-containing sequences; in rare cases stalled nascent peptides lacking di-Pro can also be rescued.
  Evidence for the pathway: by sequence model

Pathway: polypeptide chain elongation (protein biosynthesis) in Serratia proteamaculans (strain 568).
